Pathway figure: Cellular Prion Protein (PrPC): Its Physiological Function and Role in Disease
Paper: The Cellular Prion Protein (PrPC): Its Physiological Function and Role in Disease. Laura Westergard, et al. Biochim Biophys Acta. ;1772(6):629-644. PMC1986710, F1

Caption: PrPC may inhibit Bax-mediated apoptotic pathways at several different points, either by a direct interaction between the two proteins or by involvement of additional, intermediary proteins. PrPC on the cell surface (GPI-PrP) may bind to a putative transmembrane receptor, initiating a signal transduction cascade that culminates in inhibition of Bax mitochondrial translocation, conformational change, or oligomerization (A). Cytoplasmic forms of PrP may produce similar effects via a direct interaction with Bax (B). PrP may inhibit pro-apoptotic, BH3-only proteins (C), or enhance an interaction between Bax and anti-apoptotic, multi-domain proteins such as Bcl-2 and Bcl-XL (D). PrP may suppress downstream events in the Bax pathway, such as cytochrome c (cyto. c) release, or activation of Apaf-1 and caspases (E). Finally, PrP in the ER may alter Bax function in this organelle, via effects on intracellular calcium and the unfolded protein response (UPR) (F).
